Organism: Homo sapiens
Source: iPTMnet

Substrates (phosphorylation sites) (1):
- TP53 (tumor protein p53): S20 (SIGNOR); PMID 17339337

Enzyme: STK17A (serine/threonine kinase 17a)
